Possible Homo sapiens genes, matched automatically to the figure's text: AVP, ADH1A, ADH1B, ADH1C, ADH4, ADH5, ADH6, ADH7, ADHFE1, CAVIN2, ALDH1A1, ALDH1A2, ALDH1A3, ALDH2, ALDH3A1, ALDH3A2, ALDH3B1, ALDH5A1, ALDH7A1, ALDH9A1, KLK15, CTSC, FDFT1, MSX2, PLPP1, VANGL2

Caption: Vitamin A biosynthesis. a Biosynthesis of retinal and its conversion to other retinoids. BCDO, β-carotene 15,15ʹ-dioxygenase; BCMO, β-carotene 15,15′-monooxygenase; ACO, apo-carotenoid 15,15′-oxygenase; ALDH, aldehyde dehydrogenase; SDR, short-chain dehydrogenase/reductase; AKR, aldo-keto reductase; ADH, alcohol dehydrogenase. b Vitamin A biosynthetic pathway in S. cerevisiae. The biosynthetic pathway starts from the endogenous mevalonic acid (MVA) pathway, extended by a β-carotene synthetic pathway module consisting of CrtE03M, CrtYB and CrtI from Xanthophyllomyces dendrorhous and the vitamin A formation module containing the Halobacterium sp. β-carotene dioxygenase gene BLH and the retinal reductase genes (ybbO from E. coli and ENV9 from S. cerevisiae). The major competing branches for the key precursor farnesyl pyrophosphate (FPP) include the ergosterol synthetic pathway and the phosphatase-catalyzed formation of farnesol. Diacylglycerol pyrophosphate phosphatase gene DPP1 and lipid phosphate phosphatase gene LPP1 were knocked out and used as integration sites. The exogenous enzymes introduced are shown in green, the endogenous enzymes are depicted in orange and those deleted are depicted in gray. HMG-CoA, 3-hydroxy-3-methyl-glutaryl-CoA; FPP, farnesyl pyrophosphate; GGPP, geranylgeranyl diphosphate; tHmg1, truncated 3-hydroxy-3-methyl-glutaryl reductase; CrtE, geranylgeranyl diphosphate synthase; CrtI, phytoene desaturase; CrtYB, phytoene synthase/ lycopene cyclase; Blh, bacterirhodopsin-related-protein-like homolog protein (later identified as β-carotene dioxygenase); ybbO, aldehyde reductase; tPos5, truncated NADH kinase
Paper: Selective biosynthesis of retinol in S. cerevisiae. Qiongyue Hu, et al. Bioresour Bioprocess. 2022 Dec;9(1):22. PMC10991881, F1
Pathway figure: Selective biosynthesis of retinol in S. cerevisiae
